Peptidoglycan biosynthesis in Thiomonas intermedia (strain K12) (Thiobacillus intermedius)

Class: Cell wall biogenesis

Member: Probable peptidoglycan glycosyltransferase FtsW, gene ftsW (Tint_0364), UniProt D5X4H4, EC 2.4.99.28
  [GlcNAc-(1->4)-Mur2Ac(oyl-L-Ala-gamma-D-Glu-L-Lys-D-Ala-D-Ala)](n)-di-trans,octa-cis-undecaprenyl diphosphate + beta-D-GlcNAc-(1->4)-Mur2Ac(oyl-L-Ala-gamma-D-Glu-L-Lys-D-Ala-D-Ala)-di-trans,octa-cis-undecaprenyl diphosphate = [GlcNAc-(1->4)-Mur2Ac(oyl-L-Ala-gamma-D-Glu-L-Lys-D-Ala-D-Ala)](n+1)-di-trans,octa-cis-undecaprenyl diphosphate + di-trans,octa-cis-undecaprenyl diphosphate + H(+) [RHEA:23708]
  Location: Cell inner membrane; Multi-pass membrane protein
  Evidence for the pathway: by sequence model
